Decrease, Leaf development
Key event 1479, AOP-Wiki

Level of organisation: Organ
Upstream events: Decrease, Leaf cell mitosis; Decrease, ATP production
Downstream events: Decrease, Growth; Decrease, Reproduction

Part of:
- Reduction in photophosphorylation leading to growth inhibition in aquatic plants (AOP 245, as key event)
- Oxygen-evolving complex damage leading to population decline via inhibition of photosynthesis (AOP 389, as key event)